Carbenicillin
organism not stated, Comparative Toxicogenomics Database, MeSH D002228

Effects on cell and tissue processes:
- Carbenicillin affects membrane lipid catabolic process, in Kidney (PMID 9727317)
